Compound: Astragaloside III
KEGG compound C08924

Properties:
* Formula: C41H68O14
* Exact mass: 784.4609
* Mol weight: 784.97

Classification:
* Phytochemical compounds > Terpenoids > Triterpenoids (C30) > Protostanes
* Glycosides > O-glycosides > Saponins > Triterpenoid

Cross-references:
* CAS: 84687-42-3
* PubChem: 11116
* KNApSAcK: C00003500
* NIKKAJI: J592.791I
